Pathway figure: p53 at the crossroads of MPN treatment
Paper: p53 at the crossroads of MPN treatment. Isabelle Plo. Blood. 2014 Jul 31;124(5):668-669. PMC4118478, F1
Text mining of the figure suggests these Homo sapiens genes: TPO, JAK2, JAK1, TYK2, STAT1, STAT2, MTOR, MDM2

Caption: IFNα activates the JAK/STAT pathway, which leads to the translocation of STAT1/2 and IRF-9 to the nucleus that induces the p53 gene expression through the IFN-sensitive response element (ISRE) in its promoter. In parallel, at the level of JAK2V617F-positive stem or progenitor cells, the thrombopoietin (TPO) receptor activates downstream signaling pathways, especially the PI3K/AKT/mammalian target of rapamycin (mTOR) pathway. In turn, the translation of the ribonucleoprotein LA increases, resulting in enhancement of MDM2 translation and the degradation of p53 tumor suppressor. The use of RG7112, an antagonist of MDM2, alleviates the p53 degradation and strongly contributes to increase the levels of p53 protein stimulated by INFα, triggering cell death and cell cycle arrest.
